A compound

Properties:
  Formula: C8H24N4O3P2
  Exact mass: 286.1324
  Mol weight: 286.2487

Classification:
  Pesticides > Obsolete pesticides > Insecticides > Organophosphorus insecticides

The compound described above: Schradan
KEGG compound C19015
Also called: Octamethyl pyrophosphortetramide

Cross-references:
  CAS: 152-16-9
  PubChem: 124489687
  ChEBI: 82148
